MNXR177648: RXN0-2942.c

Reaction: DNA containing a recognition site = DNA cleaved at recognition site
Not balanced or not checked.
EC numbers: 3.1.21.-

The same reaction in each source database:
- ModelSEED rxn26032 (RXN0-2942.c): DNA-With-Recognition-Site = DNA-Cleaved-Recognition-Site
